Warburg effect modulated by deubiquitinating enzymes and their substrates
Organism: Homo sapiens. WikiPathways WP5216.
Classified as: glycolysis pathway; cancer

Even in the presence of oxygen, cancer cells convert glucose to lactate as their main source for energy production, instead of using the citric acid cycle and oxidative phosphorylation. This process is called the Warburg effect. This pathway shows the effects deubiquitinating enzymes (DUBs) and their substrates have. DUBs free proteins of their ubiquitin chain, so that the proteins can resume their function in the cells rather than be degraded by the ubiquitin-proteasome system (UPS). 
The deubiquitination of VHL via OTUD6B (part of a DUB subfamily) represses HIF-1α, whereas the direct deubiquitination of HIF-1a via DUBs leads to the increased expression of GLUT1 and VEGF. The transcription factor c-Myc helps regulate gene expression involved in the glucose metabolism (e.g., GLUT1, HK2, LDHA) and is stabilised by ubiquitin-specific proteases.  The PI3K/Akt pathway is also upregulated by deubiquitination of VEGF and Akt. This entails cell growth and apoptosis regulation, as well as promoted glucose transport to cancer cells and activating mTor, which improves glycolysis.
It is shown in this pathway, how deubiquitinating enzymes play an important role in stabilizing different proteins, acting as oncoproteins and tumor suppressors equally.
This pathway is based on figure 3 featured in “Regulation of Cancer Metabolism by Deubiquitinating Enzymes: The Warburg Effect” by So-Hee Kim and Kwang-Hyun Baek.

Interactions:
- (OTUB2, OTUD7B, OTUD6B, USP19) modifies HIF-1α (HIF1A) (deubiquitination)
- HIF-1α (HIF1A) leads to GLUT1 (SLC2A1)
- (OTUB2, USP19, USP37) modifies GLUT1 (SLC2A1) (deubiquitination)
- USP37 -- OTUB2
- USP19 modifies VEGF (VEGFA) (deubiquitination)
- VEGF (VEGFA) binds VEGFR2 (KDR)
- VEGFR2 (KDR) leads to PI3K (PIK3CA)
- PI3K (PIK3CA) leads to AKT1
- AKT1 leads to GLUT1 (SLC2A1)
- AKT1 leads to HK2
- AKT1 inhibits FOXO1
- AKT1 leads to MTOR
- MTOR leads to HIF-1α (HIF1A)
- OTUD6B modifies VHL (deubiquitination)
- VHL inhibits HIF-1α (HIF1A)
- Glucose leads to Glucose (catalysed by GLUT1 (SLC2A1))
- Glucose leads to G6P (catalysed by HK2)
- G6P leads to Glucose (catalysed by G6PC (G6PC1))
- G6P leads to F6P
- F6P leads to F1,6BP
- F1,6BP leads to F6P (catalysed by FBP1)
- F1,6BP leads to GA3P
- GA3P leads to 1,3-BPG
- 1,3-BPG leads to 3PG (catalysed by PGK1 {Ac})
- 3PG leads to 2PG (catalysed by PGAM1)
- 2PG leads to PEP
- PEP leads to Pyruvate [mitochondria]
- PEP leads to Pyruvate
- Pyruvate leads to Lactate (catalysed by LDHA)
- (USP28, USP37, OTUB2) modifies c-Myc
- c-Myc -> GLUT1 (SLC2A1) (transcription/translation)
- c-Myc -> HK2 (transcription/translation)
- USP7 modifies G6PC (G6PC1) (deubiquitination)
- USP7 modifies FOXO1 (deubiquitination)
- FOXO1 leads to G6PC (G6PC1)
- OTUB2 modifies AKT1 (deubiquitination)
- OTUB2 modifies HK2 (deubiquitination)
- OTUB2 modifies MTOR (deubiquitination)
- USP44 modifies FBP1 (deubiquitination)
- USP7 modifies SIRT7 (deubiquitination)
- OTUB2 [nucleus] modifies U2AF2 [nucleus] (deubiquitination)
- U2AF2 [nucleus] inhibits PGK1 {Ac}
- PGK1 {Ac} modifies PGK1 (catalysed by SIRT7)
- OTUB2 modifies PGK1 {Ac} (deubiquitination)
- OTUB2 modifies PGAM1 (deubiquitination)
- (OTUB2, OTUD7B, OTUD6B, USP19) modifies HIF-1α (HIF1A) (deubiqitination)
- HIF-1α (HIF1A) -> LDHA (transcription/translation)
- (USP28, USP37, OTUB2) modifies c-Myc (deubiquitination)
- c-Myc -> LDHA (transcription/translation)
- USP37 modifies LDHA (deubiquitination)

Genes and proteins (26): SIRT7, OTUB2, FOXO1, AKT1, HK2, USP7, OTUD6B, MYC, PGK1, LDHA, SLC2A1, USP28, VHL, FBP1, PIK3CA, PGAM1, USP44, OTUD7B, MTOR, HIF1A, USP19, G6PC1, U2AF2, VEGFA, USP37, KDR

Metabolites: F1,6BP (ChEBI 32966), GA3P (ChEBI 17138), 1,3-BPG (ChEBI 89363), 3PG (ChEBI 17050), Pyruvate (ChEBI 15361), Lactate (ChEBI 24996), Glucose (ChEBI 4167), PEP (ChEBI 18021), G6P (ChEBI 4170), F6P (ChEBI 61527), 2PG (ChEBI 24344)

Literature for components:
- PI3K (PIK3CA): PMID 30742905
- PEP: PMID 21591214
- VEGF (VEGFA): PMID 23216836
References:
- Behrman EJ et al. (2008) Phosphoenolpyruvate: An end to hand-waving. Biochem Mol Biol Educ. PMID 21591214
- Claesson-Welsh L et al. (2013) VEGFA and tumour angiogenesis. J Intern Med. PMID 23216836
- So-Hee Kim:
Kwang-hyun Baek (2021) Regulation of Cancer Metabolism by Deubiquitinating Enzymes: The Warburg Effect https://doi.org/10.3390/IJMS22126173. DOI 10.3390/IJMS22126173
- Arafeh R et al. (2019) PIK3CA in cancer: The past 30 years. Semin Cancer Biol. PMID 30742905